Kinetic measurements of one enzymatic reaction
Oryctolagus cuniculus: pyruvate kinase (EC 2.7.1.40), PKM (P11974). Source: Nucleotide specificity of pyruvate kinase and phosphoenolpyruvate carboxykinase (PMID 1009117).
  forward direction; tissue muscle; rate law Michaelis-Menten; pH 7.4, 25 °C; Km(Inosine-1-oxide 5'-diphosphate) 0.00355 M, concentration(Phosphoenolpyruvate) 0.0005 M, Vmax 0.0006133 mol s^-1 g^-1

Reaction: Phosphoenolpyruvate + Inosine-1-oxide 5'-diphosphate <-> Pyruvate + Inosine-1-oxide 5'-triphosphate (SABIO-RK)